PTTG1: pathway-derived functional interactions
Reactome functional interaction network. Organism: Homo sapiens.

- PTTG1 acts on [catalysis, same complex, shared input] RPS27A, UBA52, UBB, UBC.
- PTTG1 is acted on by [catalysis] ADRM1, PSMA1, PSMA2, PSMA3, PSMA4, PSMA5, PSMA6, PSMA7, PSMB1, PSMB2, PSMB3, PSMB4, PSMB5, PSMB6, PSMB7, PSMC1, PSMC2, PSMC3, PSMC4, PSMC5, PSMC6, PSMD1, PSMD11, PSMD12, PSMD13, PSMD14, PSMD2, PSMD3, PSMD6, PSMD7, PSMD8, SEM1.
- PTTG1 is acted on by [expression control] TP53.
- PTTG1 is functionally linked, without direction, to [same complex, shared input] ANAPC1, ANAPC10, ANAPC11, ANAPC15, ANAPC16, ANAPC2, ANAPC4, ANAPC5, ANAPC7, CDC16, CDC20, CDC23, CDC26, CDC27, ESPL1, FZR1, UBE2C, UBE2D1, UBE2E1, UBE2S.